Relations between molecules in a Homo sapiens pathway from HumanCyc.
These relations were computed from reaction records, so a cited paper may support only one of the underlying steps.

bafilomycin A1 affects ATP6V0A1, ATP6V0B, ATP6V0C, ATP6V0D1, ATP6V0E1, ATP6V1A, ATP6V1B2, ATP6V1C1, ATP6V1D, ATP6V1E1, ATP6V1F, ATP6V1G1, ATP6V1H [PMID 1832676, 9572882, 9916796, 10888887, 18157129, 18632794 and 1 more].
hydrogenphosphate is consumed under control of ATP5F1A, ATP5F1B, ATP5F1C, ATP5F1D, ATP5F1E, ATP5MC1, ATP5MC2, ATP5MC3, ATP5ME, ATP5MF, ATP5MG, ATP5PB, ATP5PD, ATP5PF [PMID 11959398, 12110673, 15528193]; ATP5PO, ATPAF1, ATPAF2, MT-ATP6, MT-ATP8, VPS9D1 [PMID 12110673]; ATP6V0A1, ATP6V0B, ATP6V0C, ATP6V0D1, ATP6V0E1, ATP6V1A, ATP6V1B2, ATP6V1C1, ATP6V1D, ATP6V1E1, ATP6V1F, ATP6V1G1, ATP6V1H [PMID 9572882, 9916796, 10888887, 18157129, 18632794, 19113919].
ADP(3-) is consumed under control of ATP5F1A, ATP5F1B, ATP5F1C, ATP5F1D, ATP5F1E, ATP5MC1, ATP5MC2, ATP5MC3, ATP5ME, ATP5MF, ATP5MG, ATP5PB, ATP5PD, ATP5PF, ATP5PO, ATPAF1, ATPAF2, MT-ATP6, MT-ATP8, VPS9D1 [PMID 12110673]; ATP6V0A1, ATP6V0B, ATP6V0C, ATP6V0D1, ATP6V0E1, ATP6V1A, ATP6V1B2, ATP6V1C1, ATP6V1D, ATP6V1E1, ATP6V1F, ATP6V1G1, ATP6V1H [PMID 9572882, 9916796, 10888887, 18157129, 18632794, 19113919].
hydrogenphosphate is used to produce ATP(4-) [PMID 9765290, 9765291, 10727444, 11181649, 11406611, 12937168 and 6 more].
ADP(3-) is used to produce ATP(4-) [PMID 18469, 40615, 177353, 211388, 211390, 1278465 and 38 more].
Each of ATP5F1A, ATP5F1B, ATP5F1C, ATP5F1D, ATP5F1E, ATP5MC1, ATP5MC2, ATP5MC3, ATP5ME, ATP5MF, ATP5MG, ATP5PB, ATP5PD, ATP5PF controls production of ATP(4-) [PMID 11959398, 12110673, 15528193].
Each of ATP5PO, ATPAF1, ATPAF2, MT-ATP6, MT-ATP8, VPS9D1 controls production of ATP(4-) [PMID 12110673].
Each of ATP6V0A1, ATP6V0B, ATP6V0C, ATP6V0D1, ATP6V0E1, ATP6V1A, ATP6V1B2, ATP6V1C1, ATP6V1D, ATP6V1E1, ATP6V1F, ATP6V1G1, ATP6V1H controls production of ATP(4-) [PMID 9572882, 9916796, 10888887, 18157129, 18632794, 19113919].
hydrogenphosphate reacts with ADP(3-) [PMID 9765290, 9765291, 10727444, 11181649, 11406611, 12937168 and 6 more].
Found in complexes with one another: ATP5F1A, ATP5F1B, ATP5F1C, ATP5F1D, ATP5F1E, ATP5MC1, ATP5MC2, ATP5MC3, ATP5ME, ATP5MF, ATP5MG, ATP5PB, ATP5PD, ATP5PF, ATP5PO, ATPAF1, ATPAF2, MT-ATP6, MT-ATP8, VPS9D1 [PMID 12110673, 14681455, 25938092, 26297831].
Found in complexes with one another: ATP6V0A1, ATP6V0B, ATP6V0C, ATP6V0D1, ATP6V0E1, ATP6V1A, ATP6V1B2, ATP6V1C1, ATP6V1D, ATP6V1E1, ATP6V1F, ATP6V1G1, ATP6V1H [PMID 14681455, 25002183, 32001091, 33065002].

Genes (33): ATP5F1A, ATP5F1B, ATP5F1C, ATP5F1D, ATP5F1E, ATP5MC1, ATP5MC2, ATP5MC3, ATP5ME, ATP5MF, ATP5MG, ATP5PB, ATP5PD, ATP5PF, ATP5PO, ATP6V0A1, ATP6V0B, ATP6V0C, ATP6V0D1, ATP6V0E1, ATP6V1A, ATP6V1B2, ATP6V1C1, ATP6V1D, ATP6V1E1, ATP6V1F, ATP6V1G1, ATP6V1H, ATPAF1, ATPAF2, MT-ATP6, MT-ATP8, VPS9D1
Small molecules (4): ADP(3-); ATP(4-); bafilomycin A1; hydrogenphosphate

Pathway: ATP biosynthesis